Relations of Homo sapiens GPX2 in HumanCyc, through Pathway Commons
These relations were computed from reaction records, so a cited paper may support only one of the underlying steps.

GPX2 catalyses a step that follows the step catalysed by ACOX1 [PMID 8428933, 17458872]; ACOX2 [PMID 8387517, 8428933]; ACOX3 [PMID 8428933]; ALOX12B [PMID 6816802, 8428933, 9618483, 11115402]; AOC1 [PMID 2051998, 3111885, 8144586, 8428933, 8920635, 9119395 and 12 more]; AOC2 [PMID 4156831, 8255365, 8428933, 8920635, 9653080, 9924972 and 10 more]; AOC3 [PMID 2051998, 3111885, 4156831, 7040832, 8255365, 8428933 and 22 more]; AOX1 [PMID 43154, 807573, 3457020, 6380540, 8428933, 11050152 and 10 more]; BZW1 [PMID 8428933]; CYBB [PMID 8428933]; DAO [PMID 8428933, 16616139]; DUOX1 [PMID 8428933, 15677770, 15802613, 15972824, 17015272, 17015273]; DUOX2 [PMID 8428933, 15677770, 15802613, 15972824, 17015272, 17015273]; ERO1A [PMID 8428933, 11707280]; ERO1B [PMID 8428933, 11707280]; ESD [PMID 4436331, 8428933, 8460164, 15802613, 17015272, 17015273]; ETHE1 [PMID 8428933, 19136963, 23144459]; GFER [PMID 8428933]; GSS [PMID 807573, 2501828, 3457020, 6816802, 7646467, 8428933 and 10 more]; HAGH [PMID 8428933, 8550579, 15117945, 15802613, 17015272, 17015273]; HAO1 [PMID 8428933]; HAO2 [PMID 8428933]; IL4I1 [PMID 8428933]; LOX [PMID 8428933]; LOXL1 [PMID 8428933].
GPX2 catalyses a step that follows the step catalysed by LOXL2 [PMID 8428933]; LOXL3 [PMID 8428933, 28065600]; LOXL4 [PMID 8428933]; MAOA [PMID 807573, 2764901, 3457020, 3996536, 4156831, 4398930 and 22 more]; MAOB [PMID 807573, 3457020, 3996536, 4016087, 4156831, 6788990 and 19 more]; N6AMT1 [PMID 8428933, 21193388]; NOX1 [PMID 8428933]; NOX3 [PMID 8428933]; NOX4 [PMID 807573, 3457020, 8428933, 16401067, 18192505, 18358825 and 7 more]; NOX5 [PMID 8428933]; PAOX [PMID 8428933]; PCYOX1 [PMID 8428933]; PIPOX [PMID 8428933, 10642506, 10772957]; PNPO [PMID 807573, 3457020, 6380540, 8428933, 12824491, 15182361 and 7 more]; PPOX [PMID 8428933, 8771201]; QSOX1 [PMID 8428933]; QSOX2 [PMID 8428933]; RNLS [PMID 8428933, 25531177]; SMOX [PMID 8428933, 12141946, 12727196]; SUOX [PMID 956383, 8428933]; TRMT112 [PMID 8428933, 21193388]; TST [PMID 8428933, 25225291]; XDH [PMID 807573, 3457020, 6094556, 8428933, 8670112, 16401067 and 5 more].
GPX2 controls consumption of 12(R)-HPETE(1-) [PMID 8428933].
GPX2 controls production of 12(R)-HETE(1-) [PMID 8428933].